Automatic matches of the figure's words to Homo sapiens gene names (unchecked): CXCR4, CXCL12, ACKR3, MTOR, ACKR1, ACKR5

Caption: Schematic representation of the CXCL12/CXCR4/ACKR3 signalling pathways. a CXCL12 binding to CXCR4 recruits a Gi-type G protein, leading to G⍺i and Gβɣ dissociation. G⍺i suppresses cAMP production by adenylyl cyclase (AC) and stimulates the PI3K/Akt/mTOR pathway, thereby promoting cell migration, proliferation, and survival. The Gβγ subunit also activates PI3K, in addition to triggering the Ras/Raf/ERK cascade, promoting cell-cycle progression and gene expression, as well as phospholipase C activation, contributing to chemotaxis. b CXCR4 desensitization occurs after intracellular phosphorylations by GRKs, β-arrestin recruitment, and clathrin-mediated endocytosis, eventually dampening CXCR4-mediated signaling mechanisms. In a similar way, CXCL12-ACKR3 interaction triggers specific phosphorylations by GRKs, followed by β-arrestin recruitment and ligand-receptor complex internalization. This eventually leads to chemokine scavenging, their degradation and/or receptor recycling. c ACKR1 binds CXCL12 homodimers, without inducing G protein nor β-arrestin recruitment. ACKR5 constitutively recruits β-arrestin, with or without CXCL12 interaction. Receptor homo/hetero-dimerization upon CXCL12 binding is not represented. Figure adapted from [45]. Created with Biorender
Paper: Pharmacological modulation of CXCL12/CXCR4/ACKR3 for brain disorders – an overview. Amandine Kuppens, et al. Cell Commun Signal. 2026;24(NA). PMC13238046, F2
Pathway figure: CXCL12/CXCR4/ACKR3 signalling pathways
